CNX/CRT cycle
Protein quality control in the early secretory pathway. Tiziana Anelli, et al. EMBO J. 2008 Jan 23;27(2):315-327. PMC2234347, F2

The CNX/CRT cycle. After transfer of the preformed core oligosaccharide (Glc3Man9GlcNAc2) onto nascent proteins, glucosidase I and II sequentially remove the two terminal glucoses from the A branch. The monoglucosylated Glc1Man9GlcNAc2 unfolded protein can now interact with the lectin chaperones CNX and CRT. In association with the oxidoreductase ERp57, CNX and CRT prevent aggregation and facilitate glycoprotein folding. Removal of the glucose by glucosidase II (Man9GlcNAc2) interrupts the interaction of the protein with CNX/CRT. If the protein has attained its native structure, it can now proceed along the secretory pathway by bulk flow or by interaction with specific lectin transporters such as ERGIC-53 or VIPL. If unfolding persists, the glycoprotein is recognized by UGGT1, which places a single glucose back onto the A branch, causing the protein to enter the CNX/CRT cycle again. Mannose trimming causes exit from the CNX/CRT cycle. Misfolded proteins can be recognized by specific lectins (EDEMs, OS9, etc) and targeted to degradation.

Automatic matches of the figure's words to Homo sapiens gene names (unchecked): OS9, EDEM3, EDEM2
